MNXR179341: GLUTAMATE-DEHYDROGENASE-(NAD(P)+)-RXN-(NADP)

Reaction: 2-oxoglutarate (MNXM1368744) + NH4(+) (MNXM729302) + NADPH (MNXM738702) = NADP(+) (MNXM5) + L-glutamate (MNXM741173)
Not balanced or not checked.
EC numbers: 1.4.1.3 (glutamate dehydrogenase [NAD(P)(+)]); 1.4.1.4 (glutamate dehydrogenase (NADP(+)))

The same reaction in each source database:
- ModelSEED rxn30679 (GLUTAMATE-DEHYDROGENASE-(NAD(P)+)-RXN-(NADP); Glutamate Dehyrdogenase (NADP); Glutamate dehydrogenase (NAD(P)+); Glutamic dehydrogenase; L-Glutamate:NADP+ oxidoreductase (deaminating); L-glutamate dehydrogenase; L-glutamate:NADP+ oxidoreductase (deaminating); L-glutamic acid dehydrogenase; NAD(P)-glutamate dehydrogenase; NAD(P)H-dependent glutamate dehydrogenase; NADP-specific glutamate dehydrogenase 1; dehydrogenase, glutamate (nicotinamide adenine dinucleotide (phosphate)); glutamate dehydrogenase (NADP); glutamate dehydrogenase (NADP+); glutamate dehydrogenase (nadp+); glutamate dehydrogenase 2; glutamate dehydrogenase [NAD(P)+]; glutamatedehydrogenase-NADP; glutamic acid dehydrogenase; glutamic dehydrogenase; reac_364): NADP + L-Glutamate = NADPH + NH3 + 2-Oxoglutarate
